OR5A2 (Homo sapiens): relations recorded in Comparative Toxicogenomics Database

OR5A2 is affected by 2,3,7,8-tetrachlorodibenzodioxine [PMID 22574217]; 2-palmitoylglycerol [PMID 37199045]; Arsenic [PMID 25304211]; benzo[a]pyrene [PMID 27901495].